Relations of Homo sapiens YBX1 in PhosphoSitePlus, through Pathway Commons

YBX1 has its phosphorylation controlled by AKT1 [PMID 15806160, 17704806, 18452278, 18669648, 19036157, 19415658 and 40 more]; CHEK1 [PMID 21851590, 23312004]; CSNK1A1 [PMID 16674116, 17081983, 18452278, 18669648, 19413330, 19651622 and 38 more]; PBK [PMID 23749302, 24349301, 24719451, 25159151, 25850435, 27184836 and 4 more]; PRKDC [PMID 25159151, 36475703, 37328464]; RPS6KA1 [PMID 15806160, 17704806, 18452278, 18669648, 19036157, 19415658 and 36 more]; RPS6KA3 [PMID 15806160, 17704806, 18452278, 18669648, 19036157, 19415658 and 36 more].